Key mechanisms involved in colorectal carcinogenesis
New insights into the molecular pathogenesis of colorectal cancer. Kenneth E. Hung, et al. Drug Discov Today Dis Mech. ;3(4):439-439. PMC2819006, F1

Key mechanisms involved in colorectal carcinogenesis. The top half depicts key mutations that are required for progression along the adenoma–carcinoma axis in the chromosomal instability (CIN) pathway. One of the major mutational targets of MUTYH is the APC gene, the so-called gatekeeper to the adenoma–carcinoma axis. Progression along this axis is accompanied by corresponding mutations in genes such as KRAS and TP53. The bottom half depicts some of the key mutations in the microsatellite instability (MSI) pathway, MLH1, MSH2, and MSH6. The DNA mismatch repair gene MLH1 can be inactivated either by a mutation or by promoter hypermethylation, which typically occurs in the context of the CpG island methylator phenotype (CIMP). BRAF mutations and MLH1 hypermethylation are associated with an alternative form of polyp—serrated polyps. Abbreviations: LOH—loss of heterozygosity; APC—Adenomatous Polyposis Coli; COX2—cyclooxygenase 2; MLH1—mutL homolog 1; MSH2—mutS homolog 2; MSH6—mutS homolog 6; MYH—mutY homolog.

Candidate Homo sapiens genes, from OCR of the figure and alias matching: APC, MT-CO2, CTNNB1, MLH1, MSH2, MSH6
